Organism: Pseudomonas aeruginosa PAO1
Location: Cytoplasmic
General function: regulation of transcription, DNA-templated, phosphorelay signal transduction system, positive regulation of cell adhesion, positive regulation of single-species biofilm formation on inanimate substrate
Specific function: sequence-specific DNA binding transcription factor activity, DNA binding, phosphorelay response regulator activity, transcription regulatory region DNA binding

## Gene Ontology
Function: sequence-specific DNA binding transcription factor activity; DNA binding; phosphorelay response regulator activity; transcription regulatory region DNA binding
Process: regulation of transcription, DNA-templated; phosphorelay signal transduction system; positive regulation of cell adhesion; positive regulation of single-species biofilm formation on inanimate substrate

Protein: two-component response regulator, PprB two-component response regulator, PprB (pprB, PA4296); also called pprB